MNXR163867: reaction in the MetaNetX namespace

Reaction: (4Z,15Z)-bilirubin IXalpha (MNXM1371811) + Oxidised coenzyme F420-(gamma-Glu)n (MNXM741887) = 3 H(+) (MNXM1) + biliverdin IXalpha (MNXM416) + reduced coenzyme F420-(gamma-Glu)n (MNXM741846)
Mass and charge balanced.
EC numbers: 1.3.98.-

The same reaction in each source database:
- KEGG R12481: Bilirubin + Oxidised coenzyme F420-(gamma-Glu)n <=> Biliverdin + Reduced coenzyme F420-(gamma-Glu)n
